MNXR169646: reaction in the MetaNetX namespace

Reaction: (9Z,12Z,15Z)-octadecatrienoate + O2 = (11R)-hydroperoxy-(9Z,12Z,15Z)-octadecatrienoate
Mass and charge balanced.
Compounds:
- (9Z,12Z,15Z)-octadecatrienoate (MNXM1108303; chebi:32387), C18H29O2, charge -1, SMILES CC/C=C\C/C=C\C/C=C\CCCCCCCC(=O)[O-]
- O2 (MNXM735438; chebi:15379), O2, charge 0, SMILES O=O
- (11R)-hydroperoxy-(9Z,12Z,15Z)-octadecatrienoate (MNXM162441; chebi:133989), C18H29O4, charge -1, SMILES CC/C=C\C/C=C\[C@@H](/C=C\CCCCCCCC(=O)[O-])OO

The same reaction in each source database:
- Rhea 51252: (9Z,12Z,15Z)-octadecatrienoate + O2 = (11R)-hydroperoxy-(9Z,12Z,15Z)-octadecatrienoate
